KIF7: pathway-derived functional interactions
Reactome functional interaction network. Organism: Homo sapiens.

KIF7 acts on [activation] GLI1, GLI2, GLI3, SUFU.
KIF7 is functionally linked, without direction, to [same reaction] FUZ, IFT172, IFT52, IFT57, IFT88, INTU, KIF3A, MKS1, OFD1, RPGRIP1L.